MNXR168378: reaction in the MetaNetX namespace

Reaction: hydrogencarbonate + tetracosanoyl-CoA + ATP = 2-carboxytetracosanoyl-CoA + H(+) + ADP + phosphate
Mass and charge balanced.

The same reaction in each source database:
- Rhea 43664: tetracosanoyl-CoA + hydrogencarbonate + ATP = 2-carboxytetracosanoyl-CoA + ADP + phosphate + H(+)
